phosphatidylethanolamine (18:1(11Z)/18:4(5Z,9Z,12Z,15Z)) (cpd30471) in ModelSEED biochemistry

Formed in:
- H2O [inside] + ATP [inside] + phosphatidylethanolamine (18:1(11Z)/18:4(5Z,9Z,12Z,15Z)) [inside] => ADP [inside] + Phosphate [inside] + H+ [inside] + phosphatidylethanolamine (18:1(11Z)/18:4(5Z,9Z,12Z,15Z)) [outside] (rxn34436)
- 2 NADH + O2 + 2 H+ + phosphatidylethanolamine (18:1(11Z)/18:3(5Z,9Z,12Z)) <=> 2 H2O + 2 NAD + phosphatidylethanolamine (18:1(11Z)/18:4(5Z,9Z,12Z,15Z)) (rxn35017)
- 1-Acyl-sn-glycero-3-phosphoethanolamine (18:1(11Z)) + coniferonyl-coa <=> CoA + phosphatidylethanolamine (18:1(11Z)/18:4(5Z,9Z,12Z,15Z)) (rxn35149)
Consumed in:
- H2O + phosphatidylethanolamine (18:1(11Z)/18:4(5Z,9Z,12Z,15Z)) <=> 1-Acyl-sn-glycero-3-phosphoethanolamine (18:1(11Z)) + coniferonic acid (18:4(5Z,9Z,12Z,15Z)) (rxn35190)
- H2O + phosphatidylethanolamine (18:1(11Z)/18:4(5Z,9Z,12Z,15Z)) <=> H+ + Aminoethanol + 1-(11Z)-octadecenoyl,2-(5Z,9Z,12Z,15Z)-octadecatetraenoyl-sn-glycerol 3-phosphate (rxn35203)